Organism: Bordetella petrii DSM 12804
Source: RegPrecise 3
Regulator type: Transcription factor
Size: 7 genes in 2 operons
Method: comparative genomics reconstruction; positions are relative to the first gene's start codon

Regulated operons:
- dppA-dppB-dppC-dppD-gabT2. Site: GTGGCAC-(17)-TTGGACC-(8)-GTACCAA at -285 (score 10.3). Genes: dppA (Bpet3079): ABC-type peptide transporter, periplasmic oligopeptide-binding protein; dppB (Bpet3080): ABC-type peptide transport system permease protein; dppC (Bpet3081): ABC-type peptide transport system permease protein; dppD (Bpet3082): ABC-type peptide transporter, ATP-binding protein; gabT2 (Bpet3083): Gamma-aminobutyrate:alpha-ketoglutarate aminotransferase (EC 2.6.1.19).
- gabT-gabD. Site: TTGGTTC-(16)-GTGGTTC-(9)-GGGCCAT at -143 (score 11.8). Genes: gabT (Bpet3403): Gamma-aminobutyrate:alpha-ketoglutarate aminotransferase (EC 2.6.1.19); gabD (Bpet3404): Succinate-semialdehyde dehydrogenase [NADP+] (EC 1.2.1.16).

Regulon: GabR regulon
Biological process: Gamma-aminobutyrate utilization
Effector: Gamma-aminobutyric acid
Regulator family: GntR/MocR
Regulator locus tag: Bpet3402, Bpet3078
Regulog: GabR - Alcaligenaceae
